Heterotrimeric GPCR signaling pathway (through glutamate, G alpha q and PLC beta) ( GPCR GroupI metabotropic glutamate receptor signaling pathway )
Source: INOH, through Pathway Commons. Organism: Homo sapiens.
Genes (18): ARAF, BRAF, GNAQ, GNB3, GNB5, GNGT2, GRM1, GRM5, PRKCA, PRKCB, PRKCD, PRKCE, PRKCG, PRKCH, PRKCI, PRKCQ, PRKCZ, RAF1
Small molecules (3): Ca ++; calcium(II); diglyceride
These relations were computed from reaction records, so a cited paper may support only one of the underlying steps. Where INOH names a whole class, such as kinases, every member is listed, tested or not.

Network:
- Ca ++ affects PRKCA [PMID 8486706, 8903320, 9296496, 9398617, 11704645, 11940581 and 6 more]; PRKCB [PMID 8903320, 9296496, 10327068, 11704645, 12598525, 15905535]; PRKCD [PMID 11171046, 15541367]; PRKCE [PMID 21562303]; PRKCG [PMID 9296496, 15905535]; PRKCH, PRKCI, PRKCQ, PRKCZ.
- calcium(II) affects PRKCA, PRKCB, PRKCD, PRKCE, PRKCG, PRKCH, PRKCI, PRKCQ, PRKCZ.
- diglyceride affects PRKCA, PRKCB, PRKCG, PRKCH, PRKCI, PRKCZ [PMID 13678960]; PRKCD [PMID 11399424, 11749377, 13678960, 16216232, 16678913]; PRKCE [PMID 11749377, 13678960, 16678913]; PRKCQ [PMID 13678960, 15221855, 15343367].
- PRKCA changes the state of ARAF [PMID 8321321, 10341237, 10707049]; BRAF [PMID 1386920, 8321321, 9560161, 10341237, 10707049, 11278445 and 3 more]; RAF1 [PMID 1386920, 7935389, 8321321, 8349614, 8637718, 10341237 and 29 more].
- PRKCB changes the state of ARAF [PMID 8321321, 10341237, 10707049]; BRAF [PMID 1386920, 8321321, 9560161, 10341237, 10707049, 11278445 and 3 more]; RAF1 [PMID 1386920, 8321321, 10341237, 10707049, 11032808, 11237210 and 4 more].
- PRKCD changes the state of ARAF, BRAF [PMID 8321321, 10341237, 10707049, 16216232]; RAF1 [PMID 7925272, 7997267, 8321321, 9032297, 9148935, 9447970 and 10 more].
- Each of PRKCE, PRKCG, PRKCH, PRKCI, PRKCQ changes the state of ARAF, BRAF [PMID 8321321, 10341237, 10707049]; RAF1 [PMID 8321321, 10341237, 10707049, 11237210, 12843393, 13678960 and 1 more].
- PRKCZ changes the state of ARAF, BRAF [PMID 8321321, 10341237, 10707049]; RAF1 [PMID 8321321, 10341237, 10707049, 10891480, 11237210, 12551925 and 3 more].
- PRKCA controls phosphorylation of ARAF [PMID 8321321, 10341237, 10707049]; BRAF [PMID 1386920, 8321321, 9560161, 10341237, 10707049, 11278445 and 3 more]; RAF1 [PMID 1386920, 7935389, 8321321, 8349614, 8637718, 10341237 and 25 more].
- PRKCB controls phosphorylation of ARAF [PMID 8321321, 10341237, 10707049]; BRAF [PMID 1386920, 8321321, 9560161, 10341237, 10707049, 11278445 and 3 more]; RAF1 [PMID 1386920, 8321321, 10341237, 10707049, 11032808, 12917261].
- PRKCD controls phosphorylation of ARAF, BRAF, RAF1 [PMID 8321321, 10341237, 10707049, 16216232].
- Each of PRKCE, PRKCG, PRKCH, PRKCI, PRKCQ, PRKCZ controls phosphorylation of ARAF, BRAF, RAF1 [PMID 8321321, 10341237, 10707049].
- Found in complexes with one another: GNAQ, GNB3, GNGT2, GRM1 [PMID 11672421, 14734786].
- Found in complexes with one another: GNAQ, GNB5, GNGT2, GRM5 [PMID 11672421, 14734786].
- Found in complexes with one another: GNB3, GRM5 [PMID 11672421, 14734786].
- Found in complexes with one another: GNB5, GRM1 [PMID 11672421, 14734786].